glutapyrone
Mus musculus, Comparative Toxicogenomics Database, MeSH C086069

Glutapyrone results in increased expression of protein:
- Casp3 (PMID 18801031)

Interactions in context:
- glutapyrone inhibits the reaction [Zidovudine results in increased expression of CASP3 protein] (PMID 18801031)
- glutapyrone inhibits the reaction [Zidovudine results in increased expression of RELA protein] (PMID 18801031)
